MNXR163951: reaction in the MetaNetX namespace

Reaction: a 3-hydroxymeromycolyl-[acp] with a chain length larger than 46 (MNXM743756) = a trans-Delta2-meromycolyl-[acp] with a chain length larger than 46 (MNXM744056) + H2O (WATER)
Mass and charge balanced.
Compounds:
- a 3-hydroxymeromycolyl-[acp] with a chain length larger than 46 (MNXM743756; metacycM:3-OH-Meromycolyl-ACP-46-and-up), C60H114N3O10PS*3, charge -1, SMILES [*]CCCCCCCCCCCCCCCCCCCCCCCCCCCCCCCCCCCCCCCCCCC[C@@H](O)CC(=O)SCCNC(=O)CCNC(=O)[C@H](O)C(C)(C)COP(=O)([O-])OC[C@H](N[*])C([*])=O
- a trans-Delta2-meromycolyl-[acp] with a chain length larger than 46 (MNXM744056; metacycM:Trans-Delta2-meromycolyl-ACP-46-and-up), C60H112N3O9PS*3, charge -1, SMILES [*]CCCCCCCCCCCCCCCCCCCCCCCCCCCCCCCCCCCCCCCCCCC/C=C/C(=O)SCCNC(=O)CCNC(=O)[C@H](O)C(C)(C)COP(=O)([O-])OC[C@H](N[*])C([*])=O
- H2O (WATER; mnx:WATER), H2O, charge 0, SMILES [H]O[H]
EC numbers: 4.2.1.M2

The same reaction in each source database:
- MetaCyc RXN-18470: a 3-hydroxymeromycolyl-[acp] with a chain length larger than 46 => a trans-Delta2-meromycolyl-[acp] with a chain length larger than 46 + H2O
